Regulon: USA300HOU_1494 regulon
Species: Staphylococcus aureus subsp. aureus USA300_TCH1516
Database: Abasy Atlas

Targets (20):
- USA300HOU_2667, intercellular adhesion protein D
- USA300HOU_2666, N-glycosyltransferase PgaC
- USA300HOU_2665, ica operon transcriptional regulator R
- Sauraur_010100006826, possible nitric oxide dioxygenase
- Sauraur_010100000169, immunoglobulin G binding protein A
- USA300HOU_1493, sensor histidine kinase SrrB
- Sauraur_010100004467, accessory gene regulator protein A
- USA300HOU_1494, response regulator SrrA
- USA300HOU_2669, intercellular adhesion protein C
- USA300HOU_2668, intercellular adhesion protein B
- USA300HOU_nc0020
- Sauraur_010100000654, response regulator protein
- Sauraur_010100014782, intercellular adhesion protein C
- USA300HOU_0122, immunoglobulin G binding protein A
- Sauraur_010100014802, N-glycosyltransferase PgaC
- USA300HOU_0249, nitric oxide dioxygenase
- USA300HOU_2035, accessory gene regulator protein A
- Sauraur_010100014807, Ica operon transcriptional regulator R
- Sauraur_010100000649, staphylococcal respiratory response protein, SrrB
- Sauraur_010100014797, intercellular adhesion protein D
